Clathrin-mediated endocytosis (part 2 of 2)

Organism: Homo sapiens
Source: Reactome R-HSA-8856828

Part of: Membrane Trafficking

Steps in order, 20 in all:

Reaction 17: Dissociation of AAK1 and dephosphorylation of AP-2 mu2
Reaction: PI(4)P:p-T156 AP-2:ITSNs:EPS15:REPS1:SGIP1:NECAPs:AAK1:CLASP proteins:cargo:F-BAR proteins:BAR domain proteins:ARP2/3 complex:WASL:f-actin:HIP dimers:DNM:GDP:SYNJs:auxilin [clathrin-coated endocytic vesicle membrane] → PI(4)P:p-T156 AP-2:ITSNs:EPS15:REPS1:SGIP1:NECAPs:CLASP proteins:cargo:F-BAR proteins:BAR domain proteins:ARP2/3 complex:WASL:f-actin:HIP dimers:DNM:GDP:SYNJs:auxilinGGC-RAB5:GTP:GAPVD1 [clathrin-coated endocytic vesicle membrane] + AAK1 [cytosol]
GAPVD1 binds the alpha adaptin ear domain of AP-2 mu2, activating its RAB5-directed GEF activity and displacing AAK1. AAK1 displacement results in a net dephosphorylation of the AP-2 mu2 subunit, destabilizing the interaction of AP-2 with the vesicle membrane (Sato et al, 2005; Smerdjieva et al, 2008). In addition, RAB5 contributes to PI(4,5)P2 turnover through recruitment of a PI3K or PI phosphatase, and this also destabilizes the interaction of AP-2 with the membrane (Smerdjieva et al, 2008; Christoforidis et al, 1999; Shin et al, 2005).
Where:
  PI(4)P:p-T156 AP-2:ITSNs:EPS15:REPS1:SGIP1:NECAPs:AAK1:CLASP proteins:cargo:F-BAR proteins:BAR domain proteins:ARP2/3 complex:WASL:f-actin:HIP dimers:DNM:GDP:SYNJs:auxilin (as a complex) = complex of GGC-RAB5:GDP:GAPVD1, PI(4)P:p-T156 AP-2:ITSNs:EPS15:REPS1:SGIP1:NECAPs:AAK1:CLASP proteins:cargo:F-BAR proteins:BAR domain proteins:ARP2/3 complex:WASL:f-actin:HIP dimers:DNM:GDP:SYNJs:auxilin
  GGC-RAB5:GDP:GAPVD1 = complex of GAPVD1, GGC-RAB5:GDP
  GGC-RAB5:GDP = complex of GDP, GGC-RAB5
  GGC-RAB5 = any of GGC-RAB5A, GGC-RAB5B, GGC-RAB5C
  GGC-RAB5A: with S-geranylgeranyl-L-cysteine at 212, S-geranylgeranyl-L-cysteine at 213
  GGC-RAB5B: with S-geranylgeranyl-L-cysteine at 212, S-geranylgeranyl-L-cysteine at 213
  GGC-RAB5C: with S-geranylgeranyl-L-cysteine at 213, S-geranylgeranyl-L-cysteine at 214
  PI(4)P:p-T156 AP-2:ITSNs:EPS15:REPS1:SGIP1:NECAPs:AAK1:CLASP proteins:cargo:F-BAR proteins:BAR domain proteins:ARP2/3 complex:WASL:f-actin:HIP dimers:DNM:GDP:SYNJs:auxilin = complex of FNBP1 dimer, SGIP1, GAK,DNAJC6, HIP1R dimer, REPS1, AMPH:BIN1, SH3GLs, Eps15, TRIP10 dimer, CLASP proteins:cargo, WASL,CTTN, HIP1 dimer, PI4P, PACSIN dimers, NECAPs, f-actin, 3 p-T156 AP-2 Complex, SNX9,18, FNBP1L dimer, DNM:GDP, ITSNs, SYNJs,OCRL, ARP2/3 complex, AAK1
  FNBP1 dimer = complex of 2 FNBP1
  GAK,DNAJC6 = any of DNAJC6, GAK
  HIP1R dimer = complex of 2 HIP1R
  AMPH:BIN1 = complex of BIN1, AMPH
  SH3GLs = any of SH3GL2 dimer, SH3GL1 dimer, SH3GL3 dimer
  SH3GL2 dimer = complex of 2 SH3GL2
  SH3GL1 dimer = complex of 2 SH3GL1
  SH3GL3 dimer = complex of 2 SH3GL3
  TRIP10 dimer = complex of 2 TRIP10
  CLASP proteins:cargo = any of AGFG1:VAMP7, AP-2:cargo, ARRB:ARRB-binding GPCRs, DAB2,LDLRAP1:LDLR:LDL, EPS15,EPN1,EPN2:ubiquitinated cargo, LRP2:DAB2, PICALM:VAMP2,3,8, STON2,1:SYT dimers
  AGFG1:VAMP7 = complex of AGFG1, VAMP7
  AP-2:cargo = complex of AP-2 Complex, AP-2 cargo
  AP-2 Complex = complex of AP2S1, Adaptor protein complex 2 (AP-2) large adaptins, AP2M1, AP2B1
  Adaptor protein complex 2 (AP-2) large adaptins = any of AP2A2(1-939), AP2A1
  AP-2 cargo = any of AP-2 dileucine-containing cargo, AP-2 YXXPhi cargo
  AP-2 dileucine-containing cargo = any of CD3D, CD3G, CD4, SCARB2, SLC2A8, VAMP4
  AP-2 YXXPhi cargo = any of holoTF:TFRC dimer, KIAA0319 dimer, IGF2R, M6PR, PolyUb-CFTR, SLC18A3, TGOLN2, IL7R
  holoTF:TFRC dimer = complex of 2 holoTF, TFRC dimer
  holoTF = complex of apoTF, 2 Fe3+
  TFRC dimer = complex of 2 TFRC(1-760)
  KIAA0319 dimer = complex of 2 KIAA0319
  PolyUb-CFTR: with ubiquitinylated lysine
  ARRB:ARRB-binding GPCRs = complex of ARRB-binding GPCRs, ARRB
  ARRB-binding GPCRs = any of WNT5A:FZD4:p-DVL2, CHRM2, AVPR2:AVP(20-28), pS-ADRB2:Catecholamine, AGTR1, TACR1
  WNT5A:FZD4:p-DVL2 = complex of N4GlycoAsn-PalmS-WNT5A:FZD4, p-DVL2
  N4GlycoAsn-PalmS-WNT5A:FZD4 = complex of FZD4, palmitoleyl-N-glycosyl WNT5A
  palmitoleyl-N-glycosyl WNT5A: with N4-glycosyl-L-asparagine, O-palmitoleyl-L-serine at 244
  p-DVL2: with phosphorylated residue
  AVPR2:AVP(20-28) = complex of AVP(20-28), AVPR2
  pS-ADRB2:Catecholamine = complex of pS-ADRB2, Catecholamine
  pS-ADRB2: with O-phospho-L-serine
  Catecholamine = any of ADR, NAd
  ADR = (R)-adrenaline(1+)
  NAd = (R)-noradrenaline(1+)
  ARRB = any of ARRB1, ARRB2
  DAB2,LDLRAP1:LDLR:LDL = complex of LDL:LDLR complex, DAB2,LDLRAP1
  LDL:LDLR complex = complex of LDLR, LDL
  LDL = complex of 1500 cholesterol ester, 690 PL, 170 TAGs, APOB(28-4563), 670 CHOL
  cholesterol ester = cholesteryl ester
  PL = phospholipid
  TAGs = triglyceride
  CHOL = cholesterol
  DAB2,LDLRAP1 = any of DAB2, LDLRAP1
  EPS15,EPN1,EPN2:ubiquitinated cargo = complex of EPS15,EPN1,EPN2, ubiquitinated cargo
  EPS15,EPN1,EPN2 = any of Eps15, EPN1, EPN2
  ubiquitinated cargo = any of EGF:Ub-p-6Y-EGFR:p-Y371-CBL:GRB2:REPS2, EGF-like ligands:p-6Y-EGFR:p-Y371-CBL:GRB2:CIN85:Endophilin:Epsin:EPS15L1:p-EPS15:HGS:STAM:Clathrin
  EGF:Ub-p-6Y-EGFR:p-Y371-CBL:GRB2:REPS2 = complex of REPS2, EGF:Phospho-EGFR (Y1045) dimer Ubiquitinated:Phospho-CBL:GRB2
  EGF:Phospho-EGFR (Y1045) dimer Ubiquitinated:Phospho-CBL:GRB2 = complex of 2 p-Y371-CBL:GRB2, 2 ubiquitin, 2 p-6Y-EGFR, 2 EGF-like ligands
  p-Y371-CBL:GRB2 = complex of p-Y371-CBL, GRB2-1
  p-Y371-CBL: with O4'-phospho-L-tyrosine at 371
  ubiquitin = any of RPS27A(1-76), UBA52(1-76), UBB(1-76), UBB(77-152), UBB(153-228), UBC(1-76), UBC(77-152), UBC(153-228), UBC(229-304), UBC(305-380), UBC(381-456), UBC(457-532), UBC(533-608), UBC(609-684)
  p-6Y-EGFR: with O4'-phospho-L-tyrosine at 1016, O4'-phospho-L-tyrosine at 1069, O4'-phospho-L-tyrosine at 1092, O4'-phospho-L-tyrosine at 1110, O4'-phospho-L-tyrosine at 1172, O4'-phospho-L-tyrosine at 1197
  EGF-like ligands = any of EGF, AREG(101-187), BTC(32-111), EPGN(23-154), EREG(63-108), HBEGF(63-148), TGFA(40-89)
  EGF-like ligands:p-6Y-EGFR:p-Y371-CBL:GRB2:CIN85:Endophilin:Epsin:EPS15L1:p-EPS15:HGS:STAM:Clathrin = complex of 2 p-Y371-CBL, EPS15L1, Clathrin-coated vesicle, CIN85:endophilin, 2 GRB2-1, EPN1, p-Eps15:HGS:STAM, 2 p-6Y-EGFR, 2 EGF-like ligands
  Clathrin-coated vesicle = complex of AP-2 Complex, clathrin
  clathrin = complex of 3 CLTA, 3 CLTC
  CIN85:endophilin = complex of SH3KBP1 tetramer, SH3GLs
  SH3KBP1 tetramer = complex of 4 SH3KBP1
  p-Eps15:HGS:STAM = complex of HGS, p-Y849 EPS15, STAM
  p-Y849 EPS15: with O4'-phospho-L-tyrosine at 849
  STAM = any of STAM, STAM2
  LRP2:DAB2 = complex of DAB2, LRP2
  PICALM:VAMP2,3,8 = complex of VAMP2,3,8, PICALMs
  VAMP2,3,8 = any of VAMP2, VAMP3, VAMP8
  PICALMs = any of PICALM, SNAP91
  STON2,1:SYT dimers = complex of SYT dimers, STON2,1
  SYT dimers = any of SYT1 dimer, SYT2 dimer, SYT9 dimer, SYT11 dimer, SYT8 dimer
  SYT1 dimer = complex of 2 SYT1
  SYT2 dimer = complex of 2 SYT2
  SYT9 dimer = complex of 2 SYT9
  SYT11 dimer = complex of 2 SYT11
  SYT8 dimer = complex of 2 SYT8
  STON2,1 = any of STON2, STON1
  WASL,CTTN = any of CTTN, WASL
  HIP1 dimer = complex of 2 HIP1
  PI4P = 1-phosphatidyl-1D-myo-inositol 4-phosphate
  PACSIN dimers = any of PACSIN2 dimer, PACSIN1 dimer, PACSIN3 dimer
  PACSIN2 dimer = complex of 2 PACSIN2
  PACSIN1 dimer = complex of 2 PACSIN1
  PACSIN3 dimer = complex of 2 PACSIN3
  NECAPs = any of NECAP1, NECAP2
  p-T156 AP-2 Complex = complex of AP2S1, Adaptor protein complex 2 (AP-2) large adaptins, AP2B1, p-T156 AP2M1
  p-T156 AP2M1: with O-phospho-L-threonine at 156
  SNX9,18 = any of SNX9, SNX18
  FNBP1L dimer = complex of 2 FNBP1L
  DNM:GDP = complex of GDP, Dynamin
  Dynamin = any of DNM2, DNM1, DNM3
  ITSNs = any of ITSN1, ITSN2
  SYNJs,OCRL = any of SYNJ1, SYNJ2, OCRL
  ARP2/3 complex = complex of ARPC3, ARPC1A, ARPC2, ARP2:ATP, ARPC5, ARP3:ATP, ARPC4
  ARP2:ATP = complex of ACTR2, ATP
  ARP3:ATP = complex of ACTR3, ATP
  PI(4)P:p-T156 AP-2:ITSNs:EPS15:REPS1:SGIP1:NECAPs:CLASP proteins:cargo:F-BAR proteins:BAR domain proteins:ARP2/3 complex:WASL:f-actin:HIP dimers:DNM:GDP:SYNJs:auxilinGGC-RAB5:GTP:GAPVD1 = complex of PI(4)P:ITSNs:EPS15:REPS1:NECAPs:AP-2:SGIP1:CLASP proteins:cargo:F-BAR proteins:BAR domain proteins:ARP2/3 complex:WASL:f-actin:HIP dimers:DNM:GDP:SYNJs:auxilin, GGC-RAB5:GTP:GAPVD1
  PI(4)P:ITSNs:EPS15:REPS1:NECAPs:AP-2:SGIP1:CLASP proteins:cargo:F-BAR proteins:BAR domain proteins:ARP2/3 complex:WASL:f-actin:HIP dimers:DNM:GDP:SYNJs:auxilin = complex of FNBP1 dimer, SGIP1, GAK,DNAJC6, HIP1R dimer, REPS1, AMPH:BIN1, SH3GLs, Eps15, TRIP10 dimer, CLASP proteins:cargo, WASL,CTTN, HIP1 dimer, PI4P, PACSIN dimers, 3 AP-2 Complex, NECAPs, f-actin, SNX9,18, FNBP1L dimer, DNM:GDP, ITSNs, SYNJs,OCRL, ARP2/3 complex
  GGC-RAB5:GTP:GAPVD1 = complex of GGC-RAB5:GTP, GAPVD1
  GGC-RAB5:GTP = complex of GTP, GGC-RAB5
PMID: 18981233, 10559924, 15895077, 16103228
Leads to: step 18

Reaction 18: Dissociation of clathrin-associated proteins
Reaction: PI(4)P:p-T156 AP-2:ITSNs:EPS15:REPS1:SGIP1:NECAPs:CLASP proteins:cargo:F-BAR proteins:BAR domain proteins:ARP2/3 complex:WASL:f-actin:HIP dimers:DNM:GDP:SYNJs:auxilinGGC-RAB5:GTP:GAPVD1 [clathrin-coated endocytic vesicle membrane] → SGIP1 [cytosol] + FNBP1 dimer [cytosol] + GAK,DNAJC6 [cytosol] + HIP1R dimer [cytosol] + REPS1 [cytosol] + AMPH:BIN1 [cytosol] + SH3GLs [cytosol] + CLASP proteins:cargo [clathrin-coated endocytic vesicle membrane] + Eps15 [cytosol] + TRIP10 dimer [cytosol] + WASL,CTTN [cytosol] + PI4P [clathrin-coated endocytic vesicle membrane] + HIP1 dimer [cytosol] + PACSIN dimers [cytosol] + AP-2 Complex [cytosol] + NECAPs [cytosol] + f-actin [plasma membrane] + SNX9,18 [cytosol] + GGC-RAB5:GTP:GAPVD1 [clathrin-coated endocytic vesicle membrane] + FNBP1L dimer [cytosol] + DNM:GDP [cytosol] + ARP2/3 complex [cytosol] + ITSNs [cytosol] + SYNJs,OCRL [cytosol]
After the removal of the clathrin coat, it is likely that many of the proteins that contributed to vesicle formation are lost, although the timing and mechanism of this step are poorly understood (reviewed in McMahon and Boucrot, 2011; Lemmon, 2001).
PMID: 21779028, 11231140

Reaction 19: Clathrin-associated PIK3C2A phosphorylates PI(4)P to PI(3,4)P2
Reaction: PI4P [plasma membrane] + ATP [cytosol] → PI(3,4)P2 [plasma membrane] + ADP [cytosol]
Catalyst: PI(4,5)P2:p-T156 AP-2:clathrin:FCHO1,2:ITSNs:EPS15:REPS1:SGIP1:NECAPs:AAK1:CLASP proteins:cargo:PIK3C2A [plasma membrane], 1-phosphatidylinositol-4-phosphate 3-kinase activity (active unit: PIK3C2A) (EC 2.7.1.154)
Clathrin-associated PIK3C2A catalyzes the conversion of PI(4)P to PI(3,4)P2, which contributes to the recruitment of BAR domain proteins such as SNX9 to the clathrin-coated pit (Domin et al, 2000; Gaidarov et al, 2001; Gaidarov et al, 2005; Posor et al, 2013; reviewed in Daumke et al, 2014).
Where:
  PI(3,4)P2 = 1-phosphatidyl-1D-myo-inositol 3,4-bisphosphate
  PI(4,5)P2:p-T156 AP-2:clathrin:FCHO1,2:ITSNs:EPS15:REPS1:SGIP1:NECAPs:AAK1:CLASP proteins:cargo:PIK3C2A = complex of PI(4,5)P2:p-T156 AP-2:clathrin:FCHO1,2:ITSNs:EPS15:REPS1:SGIP1:NECAPs:AAK1:CLASP proteins:cargo, PIK3C2A
  PI(4,5)P2:p-T156 AP-2:clathrin:FCHO1,2:ITSNs:EPS15:REPS1:SGIP1:NECAPs:AAK1:CLASP proteins:cargo = complex of CLASP proteins:cargo, PI(4,5)P2:p-T156 AP-2:clathrin:FCHO1,2:ITSNs:EPS15:REPS1:SGIP1:NECAPs:AAK1
  PI(4,5)P2:p-T156 AP-2:clathrin:FCHO1,2:ITSNs:EPS15:REPS1:SGIP1:NECAPs:AAK1 = complex of SGIP1, NECAPs, 3 p-T156 AP-2 Complex, PIP2, 2 clathrin triskelion, FCHO1,2 dimer, REPS1, AAK1, Eps15, ITSNs
  PIP2 = 1-phosphatidyl-1D-myo-inositol 4,5-bisphosphate(5-)
  clathrin triskelion = complex of 3 Clathrin heavy chain, 3 Clathrin light chains
  Clathrin heavy chain = any of CLTC, CLTCL1
  Clathrin light chains = any of CLTA, CLTB
  FCHO1,2 dimer = any of FCHO1 dimer, FCHO2 dimer
  FCHO1 dimer = complex of 2 FCHO1
  FCHO2 dimer = complex of 2 FCHO2
PMID: 11239472, 10766823, 16215232, 23823722, 24581490

Reaction 20: PIP5K1C phosphorylates PI(4)P to PI(4,5)P2
Reaction: PI4P [plasma membrane] + ATP [cytosol] → ADP [cytosol] + PIP2 [plasma membrane]
Catalyst: PIP5K1C [cytosol], 1-phosphatidylinositol-4-phosphate 5-kinase activity (active unit: PIP5K1C) (EC 2.7.1.68)
Plasma membrane enrichment of PI(4,5)P2 is maintained in part through the action of PI 4 phosphatase 5 kinases (PIPKIs) such as PIP5K1C (Di Paolo and De Camilli, 2006). PIP5K1C interacts directly with AP-2 and the interaction activates the kinase, generating a positive feedback loop for the recruitment of AP-2 to the plasma membrane (Krauss et al, 2006; Bairstow et al, 2006; Thieman et al, 2009; reviewed in Daumke et al, 2014).
PMID: 16880396, 19287005, 17035995, 16707488, 24581490

Genes (sub-pathways included) (143): AAK1, ACTR2, ACTR3, ADRB2, AGFG1, AGTR1, AMPH, AP2A1, AP2A2, AP2B1, AP2M1, AP2S1, APOB, AREG, ARF6, ARFGAP1, ARPC1A, ARPC2, ARPC3, ARPC4, ARPC5, ARRB1, ARRB2, AVP, AVPR2, BIN1, BTC, CBL, CD3D, CD3G, CD4, CFTR, CHRM2, CLTA, CLTB, CLTC, CLTCL1, COPS2, COPS3, COPS4, COPS5, COPS6, COPS7A, COPS7B, COPS8, CTTN, DAB2, DNAJC6, DNM1, DNM2, DNM3, DVL2, EGF, EGFR, EPGN, EPN1, EPN2, EPS15, EPS15L1, EREG, FCHO1, FCHO2, FNBP1, FNBP1L, FZD4, GAK, GAPVD1, GPS1, GRB2, GRK2, GRK3, HBEGF, HGS, HIP1, HIP1R, HSPA8, IGF2R, IL7R, ITSN1, ITSN2, KIAA0319, LDLR, LDLRAP1, LRP2, M6PR, NECAP1, NECAP2, NEDD8, OCRL, PACSIN1, PACSIN2, PACSIN3, PICALM, PIK3C2A, PIP5K1C, RAB5A, RAB5B, RAB5C, REPS1, REPS2, RPS27A, SCARB2, SGIP1, SH3GL1, SH3GL2, SH3GL3, SH3KBP1, SLC18A3, SLC2A8, SNAP91, SNX18, SNX9, STAM, STAM2, STON1, STON2, SYNJ1, SYNJ2, SYT1, SYT11, SYT2, SYT8, SYT9, TACR1, TF, TFRC, TGFA, TGOLN2, TOR1A, TOR1B, TRIP10, UBA52, UBB, UBC, UBQLN1, UBQLN2, VAMP2, VAMP3, VAMP4, VAMP7, VAMP8, WASL, WNT5A